Organism: Escherichia coli O157:H7

Sub-pathway: UMP from uracil
Step 1 of 1: Uracil phosphoribosyltransferase, gene upp (Z3761), UniProt P0A8F2, EC 2.4.2.9
  UMP + diphosphate = 5-phospho-alpha-D-ribose 1-diphosphate + uracil [RHEA:13017]
  Cofactors: Mg(2+)
  Regulation: Allosterically activated by GTP.
  Function: Catalyzes the conversion of uracil and 5-phospho-alpha-D-ribose 1-diphosphate (PRPP) to UMP and diphosphate.
  Evidence for the pathway: by sequence model

Sub-pathway: UMP from uridine
Step 1 of 1: Uridine kinase, gene udk (Z3234), UniProt P0A8F6, EC 2.7.1.48
  uridine + ATP = UMP + ADP + H(+) [RHEA:16825]
  cytidine + ATP = CMP + ADP + H(+) [RHEA:24674]
  Location: Cytoplasm
  Evidence for the pathway: by sequence model

Pathway: UMP biosynthesis via salvage pathway (pyrimidine metabolism) in Escherichia coli O157:H7.
